RHEA:71011: L-isoleucine(in) + L-phenylalanine(out) = L-isoleucine(out) + L-phenylalanine(in)

Participants:
- L-isoleucine [L-isoleucine zwitterion] (inside): CHEBI:58045; formula C6H13NO2, charge 0; SMILES CC[C@H](C)[C@H]([NH3+])C(=O)[O-]
- L-phenylalanine [L-phenylalanine zwitterion] (outside): CHEBI:58095; formula C9H11NO2, charge 0; SMILES [NH3+][C@@H](Cc1ccccc1)C(=O)[O-]
- L-isoleucine [L-isoleucine zwitterion] (outside): CHEBI:58045; formula C6H13NO2, charge 0; SMILES CC[C@H](C)[C@H]([NH3+])C(=O)[O-]
- L-phenylalanine [L-phenylalanine zwitterion] (inside): CHEBI:58095; formula C9H11NO2, charge 0; SMILES [NH3+][C@@H](Cc1ccccc1)C(=O)[O-]
Reaction SMILES (left to right): CC[C@H](C)[C@H]([NH3+])C(=O)[O-].[NH3+][C@@H](CC1=CC=CC=C1)C(=O)[O-]>>CC[C@H](C)[C@H]([NH3+])C(=O)[O-].[NH3+][C@@H](CC1=CC=CC=C1)C(=O)[O-]
Status: approved, transport across a membrane, chemically balanced.

Enzymes curated in Swiss-Prot (9 proteins, 5 organisms):
- Homo sapiens (Human): SLC7A5, Large neutral amino acids transporter small subunit 1 (Q01650; experimental; PMID:11847106, PMID:12117417); SLC7A8, Large neutral amino acids transporter small subunit 2 (Q9UHI5; experimental; PMID:11847106)
- Mus musculus (Mouse): Slc7a8, Large neutral amino acids transporter small subunit 2 (Q9QXW9; by similarity); Slc7a5, Large neutral amino acids transporter small subunit 1 (Q9Z127; by similarity)
- Oryctolagus cuniculus (Rabbit): SLC7A5, Large neutral amino acids transporter small subunit 1 (Q7YQK4; by similarity); SLC7A8, Large neutral amino acids transporter small subunit 2 (Q9N1Q4; by similarity)
- Pongo abelii (Sumatran orangutan) (Pongo pygmaeus abelii): SLC7A8, Large neutral amino acids transporter small subunit 2 (Q5RAE3; by similarity)
- Rattus norvegicus (Rat): Slc7a5, Large neutral amino acids transporter small subunit 1 (Q63016; by similarity); Slc7a8, Large neutral amino acids transporter small subunit 2 (Q9WVR6; by similarity)

Literature: PMID:11847106
